A drug group

[Class]
Antineoplastic
DG01918  Tyrosine kinase inhibitor
DG01917  Receptor tyrosine kinase inhibitor
DG03158  HER2 inhibitor
Metabolizing enzyme substrate
DG01633  CYP3A/CYP3A4 substrate
DG02913  CYP3A4 substrate
DG03306  FMO substrate

This drug group is Neratinib.
KEGG drug group DG02303

[Members]
D08950  Neratinib (USAN/INN)
D10898  Neratinib maleate  <US>

[Comment]
ATC code: L01EH02
